abscisic acid degradation to neophaseic acid

Organism: Arabidopsis thaliana
Source: AraCyc PMN 17

Steps:
1. 2-cis-abscisate + a reduced [NADPH-hemoprotein reductase] + dioxygen => 9'-hydroxyabscisate + an oxidized [NADPH-hemoprotein reductase] + H2O (EC 1.14.14; RXN-16460)
   enzyme: abscisic acid 9'-hydroxylase, encoded by CYP707A4 (AT3G19270); inhibited by uniconazole-P; evidence: PMID 15044947, 15064374. Note: The Arabidopsis thaliana gene CYP707A4 was recombinantly expressed in both insect cells using a baculovirus system [PMID 15064374] and yeast [PMID 15044947]. In both cases, the activity of the enzyme was studied using microsomal preparations. The enzyme was shown to catalyze the hydroxylation of (+)-ABA but not its enantiomer (-)-ABA [PMID 15064374, 15044947].
   enzyme: abscisic acid 9'-hydroxylase, encoded by CYP707A2 (AT2G29090); inhibited by uniconazole-P; evidence: PMID 16543410, 15064374, 15044947, 21414645. Note: The Arabidopsis thaliana gene CYP707A2 was recombinantly expressed in both insect cells using a baculovirus system [PMID 15064374] and yeast [PMID 15044947]. In the case of the yeast expression system, the enzyme encoded by the gene, a cytochrome P450 oxidoreductase, was shown to catalyze the hydroxylation of (+)-ABA but not its enantiomer (-)-ABA [PMID 15044947]. Interestingly, the catalytic activity could not be detected in the insect cell microsomal preparations [PMID 15064374]. The authors of this study postulated that the failure to catalyze the reaction might be the result of the instability of the CYP707A2 protein whose spectral analysis only detected the inactive form with the 420-nm Soret absorption peak [PMID 15064374]. Several lines of evidence indicate that CYP707A2 also produces neophaseate via 9'-hydroxyabscisate from 2-cis-abscisate as an side-product, hence exhibits abscisic acid 9'-hydroxylase activity. First, the amount of neophaseate is severely reduced in a ΔCYP707a1a3 double mutant which also shows a dramatic reduction of phaseic acid. Furthermore, CYP707A2 is inhibited by the P450 inhibitor uniconazole-P which prevents both the generation of phaseic acid and neophaseate but both are not affected by another P450 inhibitor tebuconazole which is specific for 14α-demethylases. Finally, in vitro assays with CYP707A2 heterologously expressed in yeast demonstrated the conversion of 2-cis-abscisate to neophaseate via 9'-hydroxyabscisate in addition to its abscisic acid 8'-hydroxylation activity [PMID 21414645].
   enzyme: abscisic acid 9'-hydroxylase, encoded by CYP707A1 (AT4G19230); inhibited by uniconazole-P; evidence: PMID 15044947, 15064374, 16543410. Note: The Arabidopsis thaliana gene CYP707A1 was recombinantly expressed in both insect cells using a baculovirus system [PMID 15064374] and yeast [PMID 15044947]. In both cases, the activity of the enzyme was studied using microsomal preparations. The enzyme was shown to catalyze the hydroxylation of (+)-ABA but not its enantiomer (-)-ABA [PMID 15064374, 15044947]. The expression of CYP707A1 in Arabidopsis plants was shown to be stimulated by application of ABA [PMID 15064374]. The CYP707A1 protein is an NADPH-dependent P450 oxidoreductase. Mutation of the highly conserved cysteine residue (Cys411Ala) in the motif 'PFGNGTHSCPG' led to the complete abolition of the production of PA [PMID 15044947]. Note: in the yeast expression system [PMID 15044947], the direct product of the P450 oxidation reaction, 8'-hydroxy-ABA, was not detected; the product of the reaction is phaseic acid, the product of the spontaneous cyclization of 8'-hydroxy-ABA).
   enzyme: abscisic acid 9'-hydroxylase, encoded by CYP707A3 (AT5G45340); inhibited by uniconazole-P; evidence: PMID 15044947, 15064374. Note: The Arabidopsis thaliana gene CYP707A3 was recombinantly expressed in both insect cells using a baculovirus system [PMID 15064374] and yeast [PMID 15044947]. In both cases, the activity of the enzyme was studied using microsomal preparations. The enzyme was shown to catalyze the hydroxylation of (+)-ABA but not its enantiomer (-)-ABA [PMID 15064374, 15044947]. The expression of CYP707A3 in Arabidopsis plants was shown to be stimulated by application of ABA, gibberellic acid or brassinolide [PMID 15064374]. The CYP707A3 protein is an NADPH-dependent P450 oxidoreductase. CYP707A3 was shown to catalyze the 8'-hydroxylation of ABA, but not the isomarization of 8-OH-ABA to PA [PMID 15064374]. Note: in the yeast expression system [PMID 15044947], the direct product of the P450 oxidation reaction, 8'-hydroxy-ABA, was not detected; the product of the reaction is phaseic acid, the product of the spontaneous cyclization of 8'-hydroxy-ABA).
2. 9'-hydroxyabscisate => neophaseate (RXN-16461; spontaneous)

Genes (4): CYP707A4, CYP707A2, CYP707A1, CYP707A3

Identifier: PWY-7640
Pathway class: Abscisic Acid Degradation
Linked pathways: 2-cis-abscisate -> abscisic acid biosynthesis
References: PMID 18823922, 21976481, 22669585, 22304971, 16669782, 15862093, 19782241, 14671016, 21414645

Summary:
Phytohormones such as 2-cis-abscisate (ABA) are instrumental in plant growth and developmental processes and adaptive responses to alterations of endogenous conditions and environmental stimuli. For instance, 2-cis-abscisate controls seed dormancy and germination, regulates enzyme activities in fatty acid accumulation [PMID 18823922], triggers signaling pathways [PMID 21976481], affects the onset of ripening, and adjusts to various stresses such as dehydration and cold [PMID 22669585, 22304971]. Of utmost importance for controlling all those activities is the homeostasis of 2-cis-abscisate which is maintained by a fine-tuned network of anabolic and catabolic processes [PMID 16669782, 15862093]. The central anabolic sequence generating 2-cis-abscisate is the de novo biosynthesis of 2-cis-abscisate (see abscisic acid biosynthesis) whereas several routes exist that can degrade 2-cis-abscisate. The major catabolic pathway for 2-cis-abscisate has been considered to be the 8'-hydroxylation pathway (see phaseic acid biosynthesis which generates the inactive ABA-derivatives phaseic acid and dihydroxyphaseic acid [PMID 15862093]. In addition, the 7'-hydroxylated, i.e. 7'-hydroxyabscisate (see 7'-hydroxyabscisate biosynthesis and 9'-hydroxylated metabolites (this pathway) also produce inactive ABA-derivatives. In contrast to the former catabolic pathways which irreversibly remove active ABA from the equilibrium of the cell, the abscisic acid glucose ester metabolism pathway retains a metabolite, i.e. β-D-glucopyranosyl abscisate which can be readily converted back to 2-cis-abscisate. The neophaseic acid biosynthesis produces the spontaneously cyclized neophaseate from 9'-hydroxyabscisate [PMID 14671016], the former being an ABA derivative which has been found in a varieties of plants such as Nicotiana tabacum [PMID 19782241], Hordeum vulgare [PMID 22669585], Brassica napus [PMID 18823922], Arabidopsis thaliana [PMID 21976481] and also in fruits of Citrus sinensis and Solanum lycopersicum [PMID 14671016]. It has been demonstrated that the genes encoding for abscisic acid 8'-hydroxylases (CYP707A1, CYP707A2, CYP707A3, CYP707A4) are also able to catalyze the 9'-hydroxylation of 2-cis-abscisate as a side-reaction indicating another flexibility in the regulation of the cellular concentration of 2-cis-abscisate [PMID 21414645].
